Pathway: IMP biosynthesis via de novo pathway
Organism: Corynebacterium aurimucosum (strain ATCC 700975 / DSM 44827 / CIP 107346 / CN-1) (Corynebacterium nigricans)

Class: Purine metabolism

Sub-pathway: 5-amino-1-(5-phospho-D-ribosyl)imidazole from N(2)-formyl-N(1)-(5-phospho-D-ribosyl)glycinamide
Step 1 of 2: Phosphoribosylformylglycinamidine synthase subunit PurL, gene purL (cauri_2178), UniProt C3PIW7, EC 6.3.5.3
  N(2)-formyl-N(1)-(5-phospho-beta-D-ribosyl)glycinamide + L-glutamine + ATP + H2O = 2-formamido-N(1)-(5-O-phospho-beta-D-ribosyl)acetamidine + L-glutamate + ADP + phosphate + H(+) [RHEA:17129]
  Location: Cytoplasm
  Function: Part of the phosphoribosylformylglycinamidine synthase complex involved in the purines biosynthetic pathway. Catalyzes the ATP-dependent conversion of formylglycinamide ribonucleotide (FGAR) and glutamine to yield formylglycinamidine ribonucleotide (FGAM) and glutamate. The FGAM synthase complex is composed of three subunits. PurQ produces an ammonia molecule by converting glutamine to glutamate. PurL transfers the ammonia molecule to FGAR to form FGAM in an ATP-dependent manner. PurS interacts with PurQ and PurL and is thought to assist in the transfer of the ammonia molecule from PurQ to PurL.
  Evidence for the pathway: by sequence model

Sub-pathway: 5-formamido-1-(5-phospho-D-ribosyl)imidazole-4-carboxamide from 5-amino-1-(5-phospho-D-ribosyl)imidazole-4-carboxamide (10-formyl THF route)
Step 1 of 1: Bifunctional purine biosynthesis protein PurH, gene purH (cauri_0810), UniProt C3PF03, EC 2.1.2.3, 3.5.4.10
  (6R)-10-formyltetrahydrofolate + 5-amino-1-(5-phospho-beta-D-ribosyl)imidazole-4-carboxamide = 5-formamido-1-(5-phospho-D-ribosyl)imidazole-4-carboxamide + (6S)-5,6,7,8-tetrahydrofolate [RHEA:22192]
  IMP + H2O = 5-formamido-1-(5-phospho-D-ribosyl)imidazole-4-carboxamide [RHEA:18445]
  Evidence for the pathway: by sequence model

Sub-pathway: IMP from 5-formamido-1-(5-phospho-D-ribosyl)imidazole-4-carboxamide
Step 1 of 1: Bifunctional purine biosynthesis protein PurH, gene purH (cauri_0810), UniProt C3PF03, EC 2.1.2.3, 3.5.4.10
  (6R)-10-formyltetrahydrofolate + 5-amino-1-(5-phospho-beta-D-ribosyl)imidazole-4-carboxamide = 5-formamido-1-(5-phospho-D-ribosyl)imidazole-4-carboxamide + (6S)-5,6,7,8-tetrahydrofolate [RHEA:22192]
  IMP + H2O = 5-formamido-1-(5-phospho-D-ribosyl)imidazole-4-carboxamide [RHEA:18445]
  Evidence for the pathway: by sequence model
